OR4K14 (Homo sapiens): relations recorded in Comparative Toxicogenomics Database

OR4K14 is affected by aflatoxin B1 [PMID 27153756].